Pathway: phosphatidylethanolamine biosynthesis
Organism: Klebsiella pneumoniae subsp. pneumoniae (strain ATCC 700721 / MGH 78578)

Class: Phospholipid metabolism

Sub-pathway: phosphatidylethanolamine from CDP-diacylglycerol
Step 2 of 2: Phosphatidylserine decarboxylase proenzyme, gene psd (KPN78578_44870), UniProt A6TH77, EC 4.1.1.65
  a 1,2-diacyl-sn-glycero-3-phospho-L-serine + H(+) = a 1,2-diacyl-sn-glycero-3-phosphoethanolamine + CO2 [RHEA:20828]
  Cofactors: pyruvate
  Location: Cell membrane; Peripheral membrane protein
  Function: Catalyzes the formation of phosphatidylethanolamine (PtdEtn) from phosphatidylserine (PtdSer).
  Evidence for the pathway: by sequence model
